Possible Homo sapiens genes, matched automatically to the figure's text: PTEN, PDK1, MTOR

Caption: Phosphoinositide 3-kinase (PI3K)/Akt pathway. PI3K is activated by RTKs or GPCRs, GF, CR, and ROS. Once activated, PI3K transforms the PIP2 to PIP3. This serves as a second messenger for Akt (protein serine/threonine kinase) and phosphoinositide dependent kinase 1 (PDK1) activation. Akt activation allows downstream modulation of pro-apoptotic proteins such as Bcl-2, caspase 9, fork head transcription factors (FOXOs), NF-κB, and mTOR. ROS can inhibit phosphatase and tensin homolog (PTEN), which negatively regulates PIP3 synthesis and inhibits Akt activation, leading to further activation of the PI3K/Akt signaling pathway. Phosphatase 2A (PP2A), a Akt/PKB inhibitor, can be deactivated by ROS
Paper: Nitroxidative Stress, Cell—Signaling Pathways, and Manganese Porphyrins: Therapeutic Potential in Neuropathic Pain. Álvaro José Chávez Silva, et al. Int J Mol Sci. 2025 Mar;26(5). PMC11900433, F9
Pathway figure: Phosphoinositide 3-kinase (PI3K)/Akt pathway
